XMP biosynthesis via salvage pathway in Photorhabdus laumondii subsp. laumondii (strain DSM 15139 / CIP 105565 / TT01) (Photorhabdus luminescens subsp. laumondii)

Class: Purine metabolism

Sub-pathway: XMP from xanthine
Step 1 of 1: Xanthine-guanine phosphoribosyltransferase, gene gpt (plu1241), UniProt Q7N7B4, EC 2.4.2.-, 2.4.2.22
  guanine + 5-phospho-alpha-D-ribose 1-diphosphate => GMP + diphosphate [RHEA:25424]
  xanthine + 5-phospho-alpha-D-ribose 1-diphosphate => XMP + diphosphate [RHEA:10800]
  hypoxanthine + 5-phospho-alpha-D-ribose 1-diphosphate => IMP + diphosphate [RHEA:17973]
  Cofactors: Mg(2+)
  Location: Cell inner membrane; Peripheral membrane protein
  Function: Purine salvage pathway enzyme that catalyzes the transfer of the ribosyl-5-phosphate group from 5-phospho-alpha-D-ribose 1-diphosphate (PRPP) to the N9 position of the 6-oxopurines guanine and xanthine to form the corresponding ribonucleotides GMP (guanosine 5'-monophosphate) and XMP (xanthosine 5'-monophosphate), with the release of PPi. To a lesser extent, also acts on hypoxanthine.
  Evidence for the pathway: by sequence model
